iB21_1397: Unassigned
Organism: Escherichia coli BL21(DE3)
27 reactions and 34 genes.

1. Apolipoprotein N-acyltransferase (phosphatidylethanolamine, periplasm)
   Applipoprotein + Phosphatidylethanolamine (dihexadecanoyl, n-C16:0) => 2-Acyl-sn-glycero-3-phosphoethanolamine (n-C16:0) + Lipoprotein  (periplasm)
   Genes: lnt [B21_00616] and lpp [B21_01636]
   MetaNetX MNXR95782

2. Apolipoprotein N-acyltransferase (phosphatidylglycerol, periplasm)
   Applipoprotein + Phosphatidylglycerol (dihexadecanoyl, n-C16:0) => 2-Acyl-sn-glycero-3-phosphoglycerol (n-C16:0) + Lipoprotein  (periplasm)
   Genes: lnt [B21_00616] and lpp [B21_01636]
   MetaNetX MNXR95784

3. HCO3 equilibration reaction, EC 4.2.1.1
   CO2 + H2O <=> H+ + Bicarbonate  (cytosol)
   Genes: can [B21_00124] or cynT [B21_00297]
   Rhea 10749, 10748; KEGG R10092, R00132; MetaNetX MNXR100482

4. Catalase, EC 1.11.1.21, 1.11.1.6
   2 Hydrogen peroxide => 2 H2O + O2  (cytosol)
   Genes: katE [B21_01689] or katG [B21_03777]
   Rhea 20309, 20310; KEGG R00009; MetaNetX MNXR96455 Closed in the default model.

5. Carbamate kinase, EC 2.7.2.2
   ATP + CO2 + Ammonium <=> ADP + Carbamoyl phosphate + 2 H+  (cytosol)
   Genes: ybcF [B21_00476] or yahI [B21_00282] or yqeA [B21_02669]
   Rhea 10154, 10152; KEGG R00150; MetaNetX MNXR96482

6. Aconitate isomerase (spontaneous), EC 5.3.3.7
   Trans-Aconitate <=> Cis-Aconitate  (cytosol)
   Genes: none (spontaneous)
   Rhea 17266, 17268; KEGG R02244; MetaNetX MNXR95382

7. Trans-aconitate methyltransferase, EC 2.1.1.144
   Trans-Aconitate + S-Adenosyl-L-methionine => E-3-carboxy-2-pentenedioate 6-methyl ester + S-Adenosyl-L-homocysteine  (cytosol)
   Genes: tam [B21_01487]
   Rhea 14971, 14970; KEGG R05763; MetaNetX MNXR95383

8. Choline dehydrogenase, EC 1.1.1.1
   Choline + NAD+ => Betaine aldehyde + H+ + NADH  (cytosol)
   Genes: betA [B21_00270]
   Rhea 33054, 33052; KEGG R08557; MetaNetX MNXR96697

9. Betaine-aldehyde dehydrogenase, EC 1.2.1.8
   Betaine aldehyde + H2O + NAD+ => Glycine betaine + 2 H+ + NADH  (cytosol)
   Genes: betB [B21_00271]
   Rhea 15305, 15306; KEGG R02565; MetaNetX MNXR96237

10. Betaine-aldehyde dehydrogenase, EC 1.2.1.8
   Betaine aldehyde + H2O + NADP+ => Glycine betaine + 2 H+ + NADPH  (cytosol)
   Genes: betB [B21_00271]
   Rhea 30070, 30069; KEGG R02566; MetaNetX MNXR96238

11. Cyanide sulfurtransferase, EC 2.8.1.1
   Hydrogen cyanide + Thiosulfate => H+ + Sulfite + Thiocyanate  (cytosol)
   Genes: glpE [B21_03228]
   Rhea 16883, 16884; KEGG R01931; MetaNetX MNXR138187

12. DsbA protein reoxidation reaction (aerobic)
   Periplasmic protein disulfide isomerase I (reduced) [periplasm] + Ubiquinone-8 [cytosol] => Periplasmic protein disulfide isomerase I (oxidized) [periplasm] + Ubiquinol-8 [cytosol]
   Genes: dsbA [B21_03695] and dsbB [B21_01170]
   MetaNetX MNXR97791

13. DsbA protein reoxidation reaction (anaerobic)
   Periplasmic protein disulfide isomerase I (reduced) [periplasm] + Menaquinone 8 [cytosol] => Periplasmic protein disulfide isomerase I (oxidized) [periplasm] + Menaquinol 8 [cytosol]
   Genes: dsbA [B21_03695] and dsbB [B21_01170]
   MetaNetX MNXR97792

14. DsbC:glutathione thiotransferase
   Protein disulfide isomerase II (oxidized) + 2 Reduced glutathione => Protein disulfide isomerase II (reduced) + Oxidized glutathione  (periplasm)
   Genes: dsbC [B21_02688]
   MetaNetX MNXR97793

15. DsbD reductase
   Fused thiol:disulfide interchange protein (oxidized) + Reduced thioredoxin => Fused thiol:disulfide interchange protein (reduced) + Oxidized thioredoxin  (cytosol)
   Genes: (dipZ [B21_03968] and trxC [B21_02440]) or (dipZ [B21_03968] and trxA [B21_03608])
   MetaNetX MNXR97794

16. DsbG:glutathione thiotransferase
   Periplasmic disulfide isomerase/thiol-disulphide oxidase (oxidized) + 2 Reduced glutathione => Periplasmic disulfide isomerase/thiol-disulphide oxidase (reduced) + Oxidized glutathione  (periplasm)
   Genes: dsbG [B21_00562]
   MetaNetX MNXR97795

17. Flavodoxin reductase (NADPH)
   2 Flavodoxin semi oxidized + NADPH => 2 Flavodoxin reduced + H+ + NADP+  (cytosol)
   Genes: (fldA [B21_00632] and fpr [B21_03758]) or (fldB [B21_02690] and fpr [B21_03758])
   MetaNetX MNXR99599

18. Glutaredoxin reductase, EC 1.8.4.2
   Glutaredoxin (oxidized) + 2 Reduced glutathione => Glutaredoxin (reduced) + Oxidized glutathione  (cytosol)
   Genes: grxB [B21_01068] or grxC [B21_03419] or grxD [B21_01614] or grxA [B21_00860]
   MetaNetX MNXR100431

19. Oxamate transcarbamoylase, EC 2.1.3.5
   Oxalureate + Phosphate => Carbamoyl phosphate + Oxamate  (cytosol)
   Rhea 22986, 22985; KEGG R02937; MetaNetX MNXR102236

20. Glutathione peridoxase, EC 1.11.1.9
   2 Reduced glutathione + Hydrogen peroxide => Oxidized glutathione + 2 H2O  (cytosol)
   Genes: btuE [B21_01668]
   Rhea 16833, 16836; KEGG R00274; MetaNetX MNXR100446

21. Phosphonate hydrogenase (periplasm)
   H2O + Phosphonate => Hydrogen + Phosphate  (periplasm)
   Genes: phoA [B21_00334]
   Rhea 29453, 29454; MetaNetX MNXR103149

22. Selenophosphate synthase, EC 2.7.9.3
   ATP + H2O + Selenide => AMP + Phosphate + Selenophosphate  (cytosol)
   Genes: selD [B21_01721]
   Rhea 18740, 18739; KEGG R03595; MetaNetX MNXR104322

23. Superoxide dismutase, EC 1.15.1.1
   2 H+ + 2 Superoxide anion => Hydrogen peroxide + O2  (cytosol)
   Genes: sodA [B21_03743] or sodB [B21_01616]
   Rhea 20696, 20699; KEGG R00275; MetaNetX MNXR104498 Closed in the default model.

24. Superoxide dismutase, EC 1.15.1.1
   2 H+ + 2 Superoxide anion => Hydrogen peroxide + O2  (periplasm)
   Genes: sodC [B21_01606]
   Rhea 20696, 20699; KEGG R00275; MetaNetX MNXR104498 Closed in the default model.

25. Hydrogen peroxide reductase (thioredoxin), EC 1.11.1.15, 1.11.1.16
   Hydrogen peroxide + Reduced thioredoxin => 2 H2O + Oxidized thioredoxin  (cytosol)
   Genes: (bcp [B21_02334] and trxA [B21_03608]) or (bcp [B21_02334] and trxC [B21_02440]) or btuE [B21_01668]
   MetaNetX MNXR104815

26. Uricase, EC 1.7.3.3
   2 H2O + O2 + Urate => Allantoin + CO2 + Hydrogen peroxide  (cytosol)
   Rhea 30654, 30652; MetaNetX MNXR105159

27. Flavodoxin reductase (NADPH), EC 1.19.1.1
   Flavodoxin (oxidized) - obsolete + H+ + NADPH => Flavodoxin (reduced) - obsolete + NADP+  (cytosol)
   Genes: (fldA [B21_00632] and fpr [B21_03758]) or (fldB [B21_02690] and fpr [B21_03758])
   KEGG R11485; MetaNetX MNXR99598